Fatty Acid Biosynthesis in Homo sapiens
Subsystem of Bordbar2011_TissueSpecific-Hepatocyte_MetabolicNetwork (BioModels MODEL1111070001), a genome-scale metabolic model of Homo sapiens. It holds 4 reactions and 7 genes.

1. acetyl-CoA carboxylase (ACCOAC), EC 6.4.1.2
   Acetyl-CoA + ATP + Bicarbonate -> ADP + H+ + Malonyl-CoA + Phosphate  (cytoplasm)
   Genes: NM_198837.1 or NM_198838.1 or NM_198839.1 or NM_198834.1 or NM_001093.2 or NM_198836.1

2. fatty acid synthase (n-C12:0) (FAS120), EC 2.3.1.85
   Decanoate + 3 H+ + Malonyl-CoA + 2 NADPH -> CO2 + CoA + dodecanoate (C12:0) + H2O + 2 NADP+  (cytoplasm)
   Genes: NM_004104.4

3. fatty acid synthase (n-C14:0) (FAS140), EC 2.3.1.85
   dodecanoate (C12:0) + 3 H+ + Malonyl-CoA + 2 NADPH -> CO2 + CoA + H2O + 2 NADP+ + tetradecanoate (C14:0)  (cytoplasm)
   Genes: NM_004104.4

4. fatty acid synthase (n-C16:0) (FAS160), EC 2.3.1.85
   3 H+ + Malonyl-CoA + 2 NADPH + tetradecanoate (C14:0) -> CO2 + CoA + H2O + hexadecanoate (n-C16:0) + 2 NADP+  (cytoplasm)
   Genes: NM_004104.4

Genes: NM_198837.1, NM_198838.1, NM_198839.1, NM_198834.1, NM_001093.2, NM_198836.1, NM_004104.4